Organism: Pseudomonas aeruginosa PAO1
Location: Cytoplasmic Membrane
General function: phosphorelay signal transduction system, signal transduction, phosphorylation, regulation of transcription, DNA-templated
Specific function: transferase activity, transferring phosphorus-containing groups, signal transducer activity, phosphorelay sensor kinase activity

Protein: two-component sensor NtrB NR(II) (ntrB, PA5124)